Candidate Homo sapiens genes, from OCR of the figure and alias matching: EGFR, ERBB3, ERBB4, IGF1R, INPP4B, PTEN, CDK7, CDK2, CDK4, CDK6, CCND1, AURKA, PLK1, MDM2, BRCA1, RAD51, PALB2, WEE1, ATR

Caption: Several potential targets that may overcome drug resistance and relevant signaling pathways in breast cancer. The JAK-STAT3 and Notch signaling pathways, frequently found to be deregulated in breast cancer, are strongly associated with BCSCs and may significantly correlate with the resistance of breast cancer to clinically available small molecule inhibitors. In addition, the overexpression of cell cycle checkpoint components (such as CDKs, AURKA, ATR/CHK1/WEE1) and aberrant proteins (such as MDM2, RAD51) may substantially contribute to the progression of drug-resistant breast cancers. Further preclinical evidence supports the potential of these proteins to serve as novel targets for overcoming drug resistance in breast cancer
Paper: Emerging opportunities to treat drug-resistant breast cancer: Discovery of novel small-molecule inhibitors against different targets. Ruixian Chen, et al. Front Pharmacol. 2025;16(NA). PMC12425923, F2
Pathway figure: Several potential targets that may overcome drug resistance and relevant signaling pathways in breast cancer
